Paspaline (cpd31171) in ModelSEED biochemistry

formula C28H39NO2, charge 0, mass 421.2981; SMILES CC(C)(O)[C@@H]1CC[C@]2(C)[C@H](CC[C@@]3(C)[C@H]2CC[C@H]2Cc4c([nH]c5ccccc45)[C@@]23C)O1; InChIKey WLAIEIMDXUAGPY-HSECPPETSA-N

KEGG C20530; MetaCyc CPD-16741

Formed in:
- 14,15-Epoxyemindole SB <=> Paspaline (rxn40176)
Consumed in:
- 2 NADPH + 2 O2 + 2 H+ + Paspaline => 3 H2O + 2 NADP + Paspaline B (rxn40190)
- NADPH + O2 + H+ + Paspaline => H2O + NADP + Terpendole E (rxn40192)
- O2 + Reduced flavin + Paspaline <=> H2O + H+ + Flavin + Terpendole E (rxn41533)
- 4 O2 + 4 Reduced flavin + Paspaline <=> 5 H2O + Formate + 5 H+ + 4 Flavin + beta-PC-M6 (rxn42065)